EC 4.2.3.104: alpha-humulene synthase (BRENDA)
Reaction: (2E,6E)-farnesyl diphosphate = alpha-humulene + diphosphate
Class: Lyases > Carbon-oxygen lyases > Acting on phosphates
Synonyms: (E)-beta-caryophyllene/alpha-humulene synthase, alpha-humulene synthase, beta-caryophyllene/alpha-humulene synthase, CAHS, sesquiterpene synthase1, Sst1, TPS1, TPS12, TPS2, ZSS1
KEGG pathways: Biosynthesis of secondary metabolites; Monoterpenoid biosynthesis; Sesquiterpenoid and triterpenoid biosynthesis
MetaCyc pathways: beta-caryophyllene biosynthesis; geraniol and geranial biosynthesis; nepetalactone biosynthesis; secologanin and strictosidine biosynthesis; trichome monoterpenes biosynthesis; zerumbone biosynthesis
BRENDA pathways: isoprenoid biosynthesis

Harada, H.; Yu, F.; Okamoto, S.; Kuzuyama, T.; Utsumi, R.; Misawa, N. Efficient synthesis of functional isoprenoids from acetoacetate through metabolic pathway-engineered Escherichia coli (2008), Appl. Microbiol. Biotechnol., 81, 915-925.
Organisms: Zingiber zerumbet
Protein: shampoo ginger
Substrates and products: (2E,6E)-farnesyl diphosphate -> alpha-humulene + diphosphate
Expression: up-regulated (in the presence of 1 mg/ml lithium acetoacetate, a 13.6fold increase in alpha-humulene production occurs compared with the control)
Cloning: expressed in Escherichia coli BL21 (DE3) and JM109 cells
Names used: alpha-humulene synthase; ZSS1

van Der Hoeven, R.S.; Monforte, A.J.; Breeden, D.; Tanksley, S.D.; Steffens, J.C. Genetic control and evolution of sesquiterpene biosynthesis in Lycopersicon esculentum and L. hirsutum (2000), Plant Cell, 12, 2283-2294.
Organisms: no activity in Solanum habrochaites, Solanum lycopersicum
Protein: near-isogenic line E6203 [Solanum lycopersicum]
Natural substrates and products: (2E,6E)-farnesyl diphosphate -> alpha-humulene + diphosphate [Solanum lycopersicum]
Source tissue: leaf [Solanum lycopersicum]
Names used: sesquiterpene synthase1 [Solanum lycopersicum]; Sst1 [Solanum lycopersicum]

Koepke, D.; Beyaert, I.; Gershenzon, J.; Hilker, M.; Schmidt, A. Species-specific responses of pine sesquiterpene synthases to sawfly oviposition (2010), Phytochemistry, 71, 909-917.
Organisms: Pinus sylvestris
Protein: Scots pine
Expression: up-regulated (Diprion pini oviposition enhances the transcription of sesquiterpene synthase TPS1 by 17.5fold. The transcripts TPS1 and TPS2 are induced in combinations of pine and sawfly species only when the egg-laden needles are attractive to Closterocerus ruforum, which parasitizes sawfly eggs)
Names used: (E)-beta-caryophyllene/alpha-humulene synthase; TPS1

Bleeker, P.M.; Spyropoulou, E.A.; Diergaarde, P.J.; Volpin, H.; De Both, M.T.; Zerbe, P.; Bohlmann, J.; Falara, V.; Matsuba, Y.; Pichersky, E.; Haring, M.A.; Schuurink, R.C. RNA-seq discovery, functional characterization, and comparison of sesquiterpene synthases from Solanum lycopersicum and Solanum habrochaites trichomes (2011), Plant Mol. Biol., 77, 323-336.
Organisms: Solanum habrochaites
Protein: TPS12 (G8H5M8)
Substrates and products: (2E,6E)-farnesyl diphosphate -> alpha-humulene + diphosphate (product: the main product is alpha-humulene, second product is beta-caryophyllene)
Source tissue: trichome
Names used: beta-caryophyllene/alpha-humulene synthase; CAHS; TPS12

Yu, F.; Okamoto, S.; Harada, H.; Yamasaki, K.; Misawa, N.; Utsumi, R. Zingiber zerumbet CYP71BA1 catalyzes the conversion of ?-humulene to 8-hydroxy-alpha-humulene in zerumbone biosynthesis (2011), Cell. Mol. Life Sci., 68, 1033-1040.
Organisms: Zingiber zerumbet
Expression: up-regulated (the transcript of ZZS1 gene increases very rapidly from June 12 to June 28, a period of strong temperature increase in 2007. Transcript level remains high throughout the summer and autumn, but declines significantly in December)
Source tissue: leaf; not detected in stem; rhizome (almost exclusively expressed in rhizomes)
Cloning: expressed in Escherichia coli BL21(DE3) cells
Names used: alpha-humulene synthase; ZSS1

Schilmiller, A.L.; Miner, D.P.; Larson, M.; McDowell, E.; Gang, D.R.; Wilkerson, C.; Last, R.L. Studies of a biochemical factory: tomato trichome deep expressed sequence tag sequencing and proteomics (2010), Plant Physiol., 153, 1212-1223.
Organisms: Solanum lycopersicum
Protein: TPS12 (D5KXD2) (cultivar M82)
Substrates and products: 2 (2E,6E)-farnesyl diphosphate -> beta-caryophyllene + alpha-humulene + 2 diphosphate
Source tissue: trichome (trichomes of leaf but not of stem)
Cloning: expressed in Escherichia coli Rosetta-gami 2 cells
Purification: nickel affinity column chromatography
Names used: beta-caryophyllene/alpha-humulene synthase; CAHS

Yu, F.; Okamto, S.; Nakasone, K.; Adachi, K.; Matsuda, S.; Harada, H.; Misawa, N.; Utsumi, R. Molecular cloning and functional characterization of alpha-humulene synthase, a possible key enzyme of zerumbone biosynthesis in shampoo ginger (Zingiber zerumbet Smith) (2008), Planta, 227, 1291-1299.
Organisms: Zingiber zerumbet
Protein: shampoo ginger
Substrates and products: (2E,6E)-farnesyl diphosphate -> alpha-humulene + diphosphate (product: 95% yield of alpha-humulene besides the minor product beta-caryophyllene (5%))
Function: metabolism (alpha-humulene synthase is a key enzyme of zerumbone biosynthesis)
Expression: up-regulated (the enzyme is up-regulated in both leaves and rhizomes after treatment with methyl jasmonate)
Source tissue: leaf; not detected in stem; rhizome (highest expression in rhizomes)
Subunits: x * 64500, calculated from amino acid sequence
Molecular weight: 64500 Da (x * 64500, calculated from amino acid sequence)
pI: 5.3 (calculated from amino acid sequence)
Cloning: expressed in Escherichia coli BL21-CodonPlus (DE3) cells
Purification: Ni-NTA column chromatography, gel filtration
Names used: alpha-humulene synthase; ZSS1

Yang, C.Q.; Wu, X.M.; Ruan, J.X.; Hu, W.L.; Mao, Y.B.; Chen, X.Y.; Wang, L.J. Isolation and characterization of terpene synthases in cotton (Gossypium hirsutum) (2013), Phytochemistry, 96, 46-56.
Organisms: Gossypium hirsutum
Protein: TPS1 (K7PRF2), TPS2 (U5N1F1) (TPS1 (K7PRF2): isoform TPS1; TPS2 (U5N1F1): isoform TPS2)
Substrates and products: (2E,6E)-farnesyl diphosphate -> alpha-humulene + diphosphate (product: enzyme produces beta-caryophyllene and alpha-humulene in a ratio of 71:29); 4 (2E,6E)-farnesyl diphosphate -> guaia-1(10),11-diene + guaia-1(5),11-diene + alpha-humulene + beta-elemene + 4 diphosphate (product: products are 55% guaia-1(10),11-diene, 14% guaia-1(5),11-diene, 10% alpha-humulene, 10% beta-elemene, 6% alloaromadendrene and 5% beta-caryophyllene)
KM: 0.0289 mM for (2E,6E)-farnesyl diphosphate (30°C, pH not specified in the publication)
Function: physiological function (after tobacco rattlevirus-based virus induced gene silencing, beta-elemene, guaia-1(5),11-diene and guaia-1(10),11-diene are undetectable in suppressed leaves)
Expression: up-regulated (expression is induced upon wounding or methyljasmonate treatment)
Source tissue: cotyledon (lowest expression level); hypocotyl; leaf; leaf (high expression); expression is hardly detectable in other organs than leaf and pericarp; pericarp (low expression); pericarp (highest expression level)
Names used: TPS1; TPS2

Krieg, T.; Sydow, A.; Faust, S.; Huth, I.; Holtmann, D. CO2 to terpenes autotrophic and electroautotrophic alpha-humulene production with Cupriavidus necator (2018), Angew. Chem. Int. Ed. Engl., 57, 1879-1882 .
Organisms: Cupriavidus necator
Protein: i.e. Ralstonia eutropha or Alcaligenes eutrophus
Natural substrates and products: (2E,6E)-farnesyl diphosphate -> alpha-humulene + diphosphate
Variants: heterologous expression of the mevalonate pathway and alpha-humulene synthase results in the production of alpha-humulene from CO2 under heterotrophic conditions. The production system is used to produce 17 mg alpha-humulene per gram cell dry mass (CDW) from CO2 and electrical energy in microbial electrosynthesis (MES) mode
Application: synthesis (chemolithoautotrophic production of a terpene from carbon dioxide, hydrogen, and oxygen, involving the engineered Cupriavidus necator cells and enzyme alpha-humulene synthase, is a promising starting point for the production of different high-value terpene compounds from abundant and simple raw materials. The production system is used to produce 17 mg alpha-humulene per gram cell dry mass (CDW) from CO2 and electrical energy in microbial electrosynthesis (MES) mode)

Alemdar, S.; Hartwig, S.; Frister, T.; Koenig, J.C.; Scheper, T.; Beutel, S. Heterologous expression, purification, and biochemical characterization of alpha-humulene synthase from Zingiber zerumbet Smith (2016), Appl. Biochem. Biotechnol., 178, 474-489 .
Organisms: Zingiber zerumbet
Protein: ZSS1 (B1B1U3)
Natural substrates and products: (2E,6E)-farnesyl diphosphate -> alpha-humulene + diphosphate
Substrates and products: the recombinant alpha-humulene synthase produces 93.45% alpha-humulene and 5.5% beta-caryophyllene. Product determination by gas chromatography-flame ionization detection (GC-FID)
KM: Michaelis-Menten kinetics, overview; 0.033 mM for (2E,6E)-farnesyl diphosphate (pH 7.0, 38°C, recombinant enzyme)
kcat: 3.8 s-1 for (2E,6E)-farnesyl diphosphate (pH 7.0, 38°C, recombinant enzyme)
Function: metabolism (the enzyme is involved in the zerumbone biosynthesis in Zingiber zerumbet, proposed pathway and mechanism, overview); physiological function (alpha-humulene is a common sesquiterpene widely distributed in plants, the synthase from Zingiber zerumbet is the only known sesquiterpene synthase to date catalyzing the formation of alpha-humulene as major product)
Variants: alpha-humulene production using the engineered Escherichia coli BL21(DE3) strain in a 2-l bioreactor cultivation, method optimization, overview. Coordinating Cu2+ ions to the NTA ligands in affinity chromatography results in a high non-specific binding of endogenous host cell proteins due to the high affinity of Cu2+ to histidine groups. Zn2+-IMAC shows much less impurities in eluted protein fractions which is consistent with the fact that Zn2+ ions are less affine to histidine groups. The recovery rate of 80 % of the protein of interest using Zn2+ ions is the lowest compared to all other metal ions tested. Ni2+- and Co2+-IMAC seem to be similar in product purity (60% and 63%) and recovery (93% and 95%). As Co2+-IMAC shows the best purity to recovery ratio, further purification is done using Co2+-IMAC
Subunits: x * 64500, about, sequence calculation
pH optimum: 7.5 (recombinant His-tagged enzyme)
pH range: 6-9 (activity range, profile overview, recombinant His-tagged enzyme)
Temperature optimum: 38 °C (recombinant His-tagged enzyme)
Temperature range: 32-44 °C (activity range, profile overview, recombinant His-tagged enzyme)
pI: 5.61 (recombinant His-tagged enzyme, isoelectric focusing); 5.65 (sequence calculation)
Cloning: gene ZSS1 or hum, recombinant expression of His-tagged enzyme in Escherichia coli strain BL21(DE3) under control of the lac promoter
Purification: recombinant His-tagged enzyme from Escherichia coli strain BL21(DE3)by cobalt affinity chromatography, dialysis, and ultrafiltration, to homogeneity
Names used: hum; ZSS1

Alemdar, S.; Koenig, J.; Hartwig, S.; Frister, T.; Scheper, T.; Beutel, S. Bioproduction of alpha-humulene in metabolically engineered Escherichia coli and application in zerumbone synthesis (2017), Eng. Life Sci., 17, 900-907 .
Organisms: Zingiber zerumbet
Protein: ZSS1 (B1B1U3)
Natural substrates and products: (2E,6E)-farnesyl diphosphate -> alpha-humulene + diphosphate
Substrates and products: (2E)-geranyl diphosphate + H2O -> geraniol + diphosphate (the enzyme produces limonene, linalool, alpha-terpineol, and geraniol from geranyl diphosphate. Geraniol is the main product); (2Z)-neryl diphosphate -> limonene + diphosphate (the enzyme produces linalool, alpha-terpineol, geraniol, alpha-terpinolene, p-menth-2-en-1-ol, piperitol, and nerol from neryl diphosphate. Limonene is the main product); malachite green assay adapted to rapidly assay terpene synthase activity for activity determination, and GS-MS analysis
KM: Michaelis-Menten kinetics; 0.0303 mM for (2E,6E)-farnesyl diphosphate (pH 7.5, 38°C, recombinant His-tagged enzyme); 0.068 mM for (2Z)-neryl diphosphate (pH 7.5, 38°C, recombinant His-tagged enzyme); 0.0736 mM for (2E)-geranyl diphosphate (pH 7.5, 38°C, recombinant His-tagged enzyme)
kcat: 3.8 s-1 for (2E)-geranyl diphosphate (pH 7.5, 38°C, recombinant His-tagged enzyme); 4.26 s-1 for (2Z)-neryl diphosphate (pH 7.5, 38°C, recombinant His-tagged enzyme); 5.61 s-1 for (2E,6E)-farnesyl diphosphate (pH 7.5, 38°C, recombinant His-tagged enzyme)
Specific activity: 3.45 µmol/min/mg (substrate (2E)-geranyl diphosphate, pH 7.5, 38°C, recombinant His-tagged enzyme); 3.81 µmol/min/mg (substrate (2Z)-neryl diphosphate, pH 7.5, 38°C, recombinant His-tagged enzyme); 5.08 µmol/min/mg (substrate (2E,6E)-farnesyl diphosphate, pH 7.5, 38°C, recombinant His-tagged enzyme)
Function: sesquiterpene synthase alpha-humulene synthase (HUM) from Zingiber zerumbet is investigated for the bioconversion of the monoterpene precursors geranyl diphosphate (2E-GPP) and neryl diphosphate (2Z-NPP) as well as for the sesquiterpene precursor farnesyl diphosphate (2E,6E-FPP)
pH optimum: 7.5 (recombinant enzyme)
Temperature optimum: 38 °C (recombinant enzyme)
Cloning: gene ZSS1 or HUM, recombinant His-tagged enzyme expression from codon-optimized alpha-humulene synthase gene in Escherichia coli strain BL21(DE3)
Purification: recombinant His-tagged enzyme from Escherichia coli strain BL21(DE3) by cobalt affinity chromatography
Names used: hum; ZSS1

Kumeta, Y.; Ito, M. Characterization of alpha-humulene synthases responsible for the production of sesquiterpenes induced by methyl jasmonate in Aquilaria cell culture (2016), J. Nat. Med., 70, 452-459 .
Organisms: Aquilaria crassna
Protein: A0A142F308, A0A142F309, A0A142F310
Natural substrates and products: (2E,6E)-farnesyl diphosphate -> alpha-humulene + diphosphate
Substrates and products: the recombinant alpha-humulene synthase isozyme HS1 produces 94.6% alpha-humulene and 5.4% beta-caryophyllene; the recombinant alpha-humulene synthase isozyme HS2 produces 95.0% alpha-humulene and 5.0% beta-caryophyllene; the recombinant alpha-humulene synthase isozyme HS3 produces 93.5% alpha-humulene and 6.5% beta-caryophyllene
Function: metabolism (the enzyme is involved in the biosynthetic pathways for sesquiterpenes found in agarwood and cell suspension cultures, putative pathway, overview. Various post-transcriptional, translational, or post-translational regulatory mechanisms affecting the expression or activity of alpha-humulene and delta-guaiene synthases are possible); the enzyme contains conserved RPx8W motif and DDxxD motif, which is a divalent metal-ion substrate-binding site
Expression: up-regulated (methyl jasmonate slightly induces the expression of enzyme alpha-humulene synthase, at 6 h after methyl jasmonate treatment, the expression of the alpha-humulene synthase gene has increased approximately 1.5fold resulting in 330 pmol/mg protein/h alpha-humulene production)
Localisation: the enzyme has no N-terminal transit peptide
Post-translational modification: the enzyme has no N-terminal transit peptide
Cloning: gene HS1, DNA and amino acid sequence determination and analysis, sequence comparisons and phylogenetic analysis, quantitative real-time PCR expression analysis, heterologous expression of the enzyme in Escherichia coli; gene HS2, DNA and amino acid sequence determination and analysis, sequence comparisons and phylogenetic analysis, quantitative real-time PCR expression analysis, heterologous expression of the enzyme in Escherichia coli; gene HS3, DNA and amino acid sequence determination and analysis, sequence comparisons and phylogenetic analysis, quantitative real-time PCR expression analysis, heterologous expression of the enzyme in Escherichia coli
Names used: Hs1; Hs2; HS3

Sonntag, F.; Kroner, C.; Lubuta, P.; Peyraud, R.; Horst, A.; Buchhaupt, M.; Schrader, J. Engineering Methylobacterium extorquens for de novo synthesis of the sesquiterpenoid alpha-humulene from methanol (2015), Metab. Eng., 32, 82-94 .
Organisms: Zingiber zerumbet
Protein: ZSS1 (B1B1U3)
Natural substrates and products: (2E,6E)-farnesyl diphosphate -> alpha-humulene + diphosphate
Variants: potential of Methylobacterium extorquens as a future platform host for the production of high-value terpenoids from the alternative carbon source methanol. Inducible recombinant coexpression of alpha-humulene synthasefrom Zingiber zerumbet with farnesyl diphosphate (FPP) synthase from Saccharomyces cerevisiae leads to concentrations of up to 18 mg/l alpha-humulene in Methylobacterium extorquens strain AM1. Extracellular alpha-humulene has no growth inhibiting effect on Methylobacterium extorquens strain AM1 up to concentrations of 1 g/l. Method evaluation, overview
Cloning: gene zssI, recombinant coexpression of alpha-humulene synthase of Zingiber zerumbet from codon-optimized gene zssI with farnesyl diphosphate (FPP) synthase from Saccharomyces cerevisiae leads to concentrations of up to 18 mg/l alpha-humulene in Methylobacterium extorquens strain AM1, cloning scheme comprising genes zssI and ERG20
Names used: zssI

Zhang, C.; Liu, J.; Zhao, F.; Lu, C.; Zhao, G.R.; Lu, W. Production of sesquiterpenoid zerumbone from metabolic engineered Saccharomyces cerevisiae (2018), Metab. Eng., 49, 28-35 .
Organisms: Zingiber zerumbet
Protein: ZSS1 (B1B1U3)
Natural substrates and products: (2E,6E)-farnesyl diphosphate -> alpha-humulene + diphosphate
Variants: de novo production of zerumbone is achieved in a metabolically engineered yeast cell factory by introducing alpha-humulene synthase (ZSS1), alpha-humulene 8-hydroxylase (CYP71BA1) and zerumbone synthase variant (ZSD1S114A) from Zingiber zerumbet, together with AtCPR1 from Arabidopsis thaliana into the Saccharomyces cerevisiae strain. Multistep metabolic engineering strategies are applied, including the overexpression of the mevalonate (MVA) pathway rate-limiting enzymes tHMG1 and yeast ERG20, regulation of yeast ERG9 by an inducible promoter and competitive pathway deletion to redirect metabolic flux toward the desired product, method evaluation and optimization, overview. In the engineered strain, alpha-humulene production increases by 18fold, to 92 mg/l compared to that in the original strain, fed-batch fermentation using Saccharomyces cerevisiae strain LW16 in a 5-l bioreactor
Cloning: gene ZSSI, recombinant coexpression of alpha-humulene synthase of Zingiber zerumbet with alpha-humulene 8-hydroxylase (CYP71BA1) and zerumbone synthase variant (ZSD1S114A) from Zingiber zerumbet, together with AtCPR1 from Arabidopsis thaliana in Saccharomyces cerevisiae strain LW16, subcloning and expression in Escherichia coli strain trans-T1
Names used: ZSS1